MNXR198973: glycerol-3-phosphate dehydrogenase (menaquinone-8)

Reaction: menaquinol-8 (MNXM1368770) + dihydroxyacetone phosphate (MNXM77) = menaquinone-8 (MNXM1370054) + sn-glycerol 3-phosphate (MNXM66)
Mass and charge balanced.
Compounds:
- menaquinol-8 (MNXM1368770; chebi:61684), C51H74O2, charge 0, SMILES CC(C)=CCC/C(C)=C/CC/C(C)=C/CC/C(C)=C/CC/C(C)=C/CC/C(C)=C/CC/C(C)=C/CC/C(C)=C/CC1=C(C)C(O)=C2C=CC=CC2=C1O
- dihydroxyacetone phosphate (MNXM77; chebi:57642), C3H5O6P, charge -2, SMILES O=C(CO)COP(=O)([O-])[O-]
- menaquinone-8 (MNXM1370054; chebi:44027), C51H72O2, charge 0, SMILES CC(C)=CCC/C(C)=C/CC/C(C)=C/CC/C(C)=C/CC/C(C)=C/CC/C(C)=C/CC/C(C)=C/CC/C(C)=C/CC1=C(C)C(=O)C2=C(C=CC=C2)C1=O
- sn-glycerol 3-phosphate (MNXM66; chebi:57597), C3H7O6P, charge -2, SMILES O=P([O-])([O-])OC[C@H](O)CO
EC numbers: 1.1.99.5 (Transferred entry: 1.1.5.3)

The same reaction in each source database:
- Rhea 29223: menaquinone-8 + sn-glycerol 3-phosphate = menaquinol-8 + dihydroxyacetone phosphate
- ModelSEED rxn08557 (glycerol-3-phosphate dehydrogenase (menaquinone-8); G3PD6): Glycerol-3-phosphate + Menaquinone 8 = Glycerone-phosphate + Menaquinol 8
- VMH G3PD6: Menaquinone 8 + Glycerol 3-phosphate => Dihydroxyacetone phosphate + Menaquinol 8
